Zhang2020 - Draft metabolic reconstruction model of Atlantic cod liver generated from gadMor3 and iHepatocyte2322 (BioModels MODEL2010090001)

This is an auto-generated model with COBRA Matlab toolbox.
Publication: ReCodLiver0.9: Overcoming challenges in genome-scale metabolic reconstruction of a non-model species | Eileen M. Hanna, Xiaokang Zhang, Marta Eide, Shirin Fallahi, Tomasz Furmanek, Fekadu Yadetie, Daniel C. Zielinski, Anders Goksøyr, Inge Jonassen | Front. Mol. Biosci. , 10/ 2020 , DOI: 10.3389/fmolb.2020.591406

Format: SBML (L3V1)

Annotations: hasProperty (1 statement); Mathematical Modelling Ontology metabolic network